# Src-dynamin-synapsin complex

Organism: Mus musculus
Source: CORUM
Cell line: brain synaptosomes; PC12 cells
Purification: far western blotting; coimmunoprecipitation
Reference: PMID 9539797

The SH3 domain of Src, but not that of the splice variant N-Src, bound to three proteins from mouse synaptosomes or PC12 cells: dynamin, synapsin Ia, and synapsin Ib. Src may play a regulatory role in membrane traffic events that are particularly critical in the neuron.

Subunits (3):
- Dnm1 (dynamin 1): Dynamin-1
- Src (src proto-oncogene, non-receptor tyrosine kinase): Neuronal proto-oncogene tyrosine-protein kinase Src
- Syn1 (synapsin I): Synapsin-1

Functions: synaptic vesicle exocytosis
